BTLA (B and T lymphocyte associated)
Signalling relations curated in SPIKE. Organism: Homo sapiens.

- Upstream: CREB1 activates (+) BTLA by transcription regulation. CREB1 TF target genes [Sherman 2010, PMID 20864035]